NatC
Type: complex
Organism: Homo sapiens
Identifier: SIGNOR-C417
Members: NAA30, NAA35, NAA38

Curated causal relations that act on it:
1. NAA30 (N-alpha-acetyltransferase 30) is a component of NatC (complex).
  Evidence (PMID 19398576; Homo sapiens): We here identify and characterize the human NatC (hNatC) complex, containing the catalytic subunit hMak3 and the auxiliary subunits hMak10 and hMak31. This complex associates with ribosomes, and hMak3 acetylates Met-Leu protein N termini in vitro, suggesting a model in which the human NatC complex functions in cotranslational N-terminal acetylation.
2. NAA35 (N-alpha-acetyltransferase 35, NatC auxiliary subunit) is a component of NatC (complex).
  Evidence (PMID 19398576; Homo sapiens): We here identify and characterize the human NatC (hNatC) complex, containing the catalytic subunit hMak3 and the auxiliary subunits hMak10 and hMak31. This complex associates with ribosomes, and hMak3 acetylates Met-Leu protein N termini in vitro, suggesting a model in which the human NatC complex functions in cotranslational N-terminal acetylation.
3. NAA38 (N-alpha-acetyltransferase 38, NatC auxiliary subunit) is a component of NatC (complex).
  Evidence (PMID 19398576; Homo sapiens): We here identify and characterize the human NatC (hNatC) complex, containing the catalytic subunit hMak3 and the auxiliary subunits hMak10 and hMak31. This complex associates with ribosomes, and hMak3 acetylates Met-Leu protein N termini in vitro, suggesting a model in which the human NatC complex functions in cotranslational N-terminal acetylation.